MNXR117951: cholesterol 7alpha-monooxygenase

Reaction: a reduced flavin (MNXM728238) + 7-dehydrocholesterol (MNXM730454) + O2 (MNXM735438) = an oxidized flavin (MNXM729100) + 7-oxocholesterol (MNXM735295) + H2O (WATER)
Not balanced or not checked.
EC numbers: 1.14.14.23 (cholesterol 7alpha-monooxygenase)

The same reaction in each source database:
- MetaCyc RXN-13220: 7-dehydrocholesterol + a reduced [NADPH-hemoprotein reductase] + dioxygen => 7-ketocholesterol + an oxidized [NADPH-hemoprotein reductase] + H2O
